# Wax, microcrystalline (NF)
KEGG drug D06324
Also called: Microcrystalline wax

Efficacy
Pharmaceutic aid (stiffening, tablet coating)

Cross-references
CAS: 63231-60-7
PubChem: 47207981
